Two-signal model for NLRP3 inflammasome activation
Mechanism and regulation of NLRP3 inflammasome activation. Yuan He, et al. Trends Biochem Sci. ;41(12):1012-1021. PMC5123939, Figure 1

A two-signal model for NLRP3 inflammasome activation. Signal 1 (priming, left) is provided by microbial molecules or endogenous cytokines and leads to the upregulation of NLRP3 and pro-IL-1β through the activation of transcriptional factor NF-κB. Caspase-8 and FADD are involved in priming via the regulation of the NF-κB activation pathway. BRCC3 (a deubiquitinase) and IRAK1 regulate NLRP3 inflammasome activation independently of transcription. Signal 2 (activation, right) is provided by a plethora of stimuli, such as ATP, pore-forming toxins, viral RNA and particulate matter, and activates the NLRP3 inflammasome. A number of signaling events have been proposed as the key mechanism of NLRP3 activation. Most NLRP3 stimuli induce K+ efflux that is necessary and sufficient for NLRP3 activation. Ca2+signaling is proposed to cause mitochondrial dysfunction and is implicated in NLRP3 inflammasome activation. Mitochondrial dysfunction-derived signals, such as reactive oxygen species (mtROS), oxidized mtDNA or externalization of phospholipid cardiolipin have also been suggested to mediate NLRP3 activation. Mitochondrial adaptor MAVS mediates NLRP3 activation induced by RNA viruses. Particulate matter activates NLRP3 through lysosomal rupture-induced K+ efflux and perhaps the release of cathepsins. Nek7 is an essential regulator of the NLRP3 inflammasome. TLR: Toll-like receptor; IL-1R: receptor for IL-1β; TNFR: receptor for tumor-necrosis factor; BRCC3: Lys-63-specific deubiquitinase BRCC36; FADD: FAS-associated death domain protein; IRAK1:Interleukin-1 receptor-associated kinase 1.

Candidate Homo sapiens genes, from OCR of the figure and alias matching: CASR, GPRC6A, NOD2, NOD1, MAVS, BRCC3, FADD, NEK7, IRAK1, NLRP3, IL1B
